EC 2.8.2.24: aromatic desulfoglucosinolate sulfotransferase

Other names: desulfoglucosinolate sulfotransferase; PAPS-desulfoglucosinolate sulfotransferase
Class: Transferases (EC 2.-.-.-) > Transferring sulfur-containing groups (EC 2.8.-.-) > Sulfotransferases (EC 2.8.2.-)
Reaction catalysed:
- (Z)-desulfoglucotropeolin + 3'-phosphoadenylyl sulfate = (Z)-glucotropeolin + adenosine 3',5'-bisphosphate + H(+)
- (Z)-indolylmethyl desulfoglucosinolate + 3'-phosphoadenylyl sulfate = (Z)-glucobrassicin + adenosine 3',5'-bisphosphate + H(+)
Rhea reactions: (Z)-desulfoglucotropeolin + 3'-phosphoadenylyl sulfate = (Z)-glucotropeolin + adenosine 3',5'-bisphosphate + H(+) (RHEA:20281); (Z)-indolylmethyl desulfoglucosinolate + 3'-phosphoadenylyl sulfate = (Z)-glucobrassicin + adenosine 3',5'-bisphosphate + H(+) (RHEA:52736)
Comments:
- This enzyme, characterized from cruciferous plants, catalyzes the last step in the biosynthesis of tryptophan- and phenylalanine-derived glucosinolates. cf. EC 2.8.2.38.

Swiss-Prot proteins (1 in 1 organisms):
- Arabidopsis thaliana (Mouse-ear cress): SOT16 (Q9C9D0)
